Regulon: LiuR regulon
Organism: Colwellia psychrerythraea 34H
Source: RegPrecise 3
Regulator type: Transcription factor
Regulation mode: repressor
Size: 15 genes in 5 operons
Method: comparative genomics reconstruction; positions are relative to the first gene's start codon
Biological process: Branched-chain amino acid degradation
Regulator family: MerR
Regulator locus tag: CPS_1604
Regulog: LiuR - Alteromonadales

Regulated operons:
- liuR-liuA-liuB-liuC-liuD-liuE-liuF-liuG. Sites: CTTTACGTTAACGTAAAC at -73 (score 6.4); GTTAACGTAAACTTAATA at -67 (score 4.7). Genes: liuR (CPS_1604): Predicted transcriptional regulator LiuR of leucine degradation pathway, MerR family; liuA (CPS_1603): Isovaleryl-CoA dehydrogenase (EC 1.3.99.10); liuB (CPS_1602): Methylcrotonyl-CoA carboxylase carboxyl transferase subunit (EC 6.4.1.4); liuC (CPS_1601): Methylglutaconyl-CoA hydratase (EC 4.2.1.18); liuD (CPS_1600): Methylcrotonyl-CoA carboxylase biotin-containing subunit (EC 6.4.1.4); liuE (CPS_1599): Hydroxymethylglutaryl-CoA lyase (EC 4.1.3.4); liuF (CPS_1598): Succinyl-CoA:3-ketoacid-coenzyme A transferase subunit A (EC 2.8.3.5); liuG (CPS_1597): Succinyl-CoA:3-ketoacid-coenzyme A transferase subunit B (EC 2.8.3.5).
- etfD. Sites: CTTTACGTCAACGTCAAC at -203 (score 5.6); GTCAACGTCAACGTAAAC at -197 (score 4.8). Genes: etfD (CPS_3686): Electron transfer flavoprotein-ubiquinone oxidoreductase (EC 1.5.5.1).
- ivdA. Site: GTTGACGTAAACTTAAAT at -91 (score 4.8). Genes: ivdA (CPS_1605): 3-ketoacyl-CoA thiolase [isoleucine degradation] (EC 2.3.1.16).
- etfB-etfA. Sites: GTTTACGTTGACGTTGAC at -83 (score 5); GTTGACGTTGACGTAAAG at -77 (score 5.7). Genes: etfB (CPS_3687): Electron transfer flavoprotein, beta subunit; etfA (CPS_3688): Electron transfer flavoprotein, alpha subunit.
- bkdA1-bkdA2-bkdB. Site: GTTAACGTGAAGGTAAAG at -235 (score 4.9). Genes: bkdA1 (CPS_1582): Branched-chain alpha-keto acid dehydrogenase, E1 component, alpha subunit (EC 1.2.4.4); bkdA2 (CPS_1583): Branched-chain alpha-keto acid dehydrogenase, E1 component, beta subunit (EC 1.2.4.4); bkdB (CPS_1584): Dihydrolipoamide acyltransferase component of branched-chain alpha-keto acid dehydrogenase complex (EC 2.3.1.168).
